Reaction: S-adenosyl-L-methionine:isoandrocymbine O-methyltransferase
KEGG reaction R08449

Equation
Isoandrocymbine + S-Adenosyl-L-methionine <=> O-Methylandrocymbine + S-Adenosyl-L-homocysteine

Compounds
* S-Adenosyl-L-methionine (C00019, C15H22N6O5S)
* S-Adenosyl-L-homocysteine (C00021, C14H20N6O5S)
* Isoandrocymbine (C16708, C21H25NO5)
* O-Methylandrocymbine (C16709, C22H27NO5)

Substrate-product pairs
* S-Adenosyl-L-methionine / S-Adenosyl-L-homocysteine (RC00003)
* Isoandrocymbine / O-Methylandrocymbine (RC00392)

Pathways
* Isoquinoline alkaloid biosynthesis (map00950)
* Biosynthesis of secondary metabolites (map01110)

Enzymes
* (EC 2.1.1.-)
